Phenylacetate degradation pathway (EAWAG Biocatalysis/Biodegradation Database)

Phenylacetate is derived from the metabolism of phenylalanine, Z-phenylacetaldoxime, styrene, and many other compounds. Phenylacetate aerobic metabolism in fungi usually proceeds by oxidation to homogentisate (Cox et al., 1996), as shown in the left branch below. In bacteria, this rarely occurs, rather the initial step is ligation with CoA. Pseudomonas putida U uses both pathways; 4-hydroxyphenylacetate is metabolised via oxidation and phenylacetate via ligation with CoA (Olivera et al., 1994). Ligation is followed by epoxide formation, isomerization of the epoxide to an oxepin, and hydrolytic ring cleavage, to eventually produce acetyl-CoA and succinyl-CoA, as shown in the right branch. This pathway is found in 16% of 640 bacteria whose genomes have been sequenced, including Pseudomonas putida and Escherichia coli (Teufel et al., 2010).
Under anaerobic conditions, the denitrifying bacterium Thauera aromatica oxidizes phenylacetate to benzoyl-CoA via the intermediates phenylacetyl-CoA and phenylglyoxylate (benzoylformate) (Rhee and Fuchs, 1999). This pathway is shown in the KEGG database.

Reactions in order from the starting compound:
1. phenylacetate hydroxylase (EC 1.14.14.-): Phenylacetate + NADH + O2 => 2-Hydroxyphenylacetate (Oc1ccccc1CC([O-])=O) + NAD+ + OH-; rule bt0011: monosubstituted Benzenoid to Add o-OH; reference: Cox HH, Faber BW, Van Heiningen WN, Radhoe H, Doddema HJ, Harder W. Appl Environ Microbiol (1996) 62(4): 1471-4.
2. phenylacetate--CoA ligase (EC 6.2.1.30): Phenylacetate + CoA-SH + ATP => Phenylacetyl-CoA (CC(C)(COP([O-])(=O)OP([O-])(=O)OCC1OC(C(O)C1OP([O-])([O-])=O)n1cnc2c(N)ncnc12)C(O)C(=O)NCCC(=O)NCCSC(=O)Cc1ccccc1) + AMP + PPi; reference: Teufel R, Mascaraque V, Ismail W, Voss M, Perera J, Eisenreich W, Haehnel W, Fuchs G. Proc Natl Acad Sci U S A (2010) 107(32): 14390-5.
3. 2-hydroxyphenylacetate hydroxylase (EC 1.14.13.-): 2-Hydroxyphenylacetate (Oc1ccccc1CC([O-])=O) + NADH + O2 => Homogentisate (Oc1ccc(O)c(CC([O-])=O)c1) + NAD+ + OH-; rule bt0064: 1-Hydroxy-4-unsubstituted benzenoid to 1,4-Dihydroxybenzenoid derivative; reference: Cox HH, Faber BW, Van Heiningen WN, Radhoe H, Doddema HJ, Harder W. Appl Environ Microbiol (1996) 62(4): 1471-4.
4. phenylacetyl-CoA 1,2-epoxidase (EC 1.14.13.149): Phenylacetyl-CoA (CC(C)(COP([O-])(=O)OP([O-])(=O)OCC1OC(C(O)C1OP([O-])([O-])=O)n1cnc2c(N)ncnc12)C(O)C(=O)NCCC(=O)NCCSC(=O)Cc1ccccc1) + NADH + O2 + H+ => 1,2-Epoxyphenylacetyl-CoA (CC(C)(COP([O-])(=O)OP([O-])(=O)OCC1OC(C(O)C1OP([O-])([O-])=O)n1cnc2c(N)ncnc12)C(O)C(=O)NCCC(=O)NCCSC(=O)CC12OC1C=CC=C2) + NADP+ + H2O; reference: Teufel R, Mascaraque V, Ismail W, Voss M, Perera J, Eisenreich W, Haehnel W, Fuchs G. Proc Natl Acad Sci U S A (2010) 107(32): 14390-5.
5. homogentisate 1,2-dioxygenase (EC 1.13.11.5): Homogentisate (Oc1ccc(O)c(CC([O-])=O)c1) + O2 => 4-Maleylacetoacetate ([O-]C(=O)CC(=O)CC(=O)\C=C/C([O-])=O) + H+; rule bt0174: 1,4-Dihydroxy-2-substituted to intrasubstituent ring cleavage; reference: Fernandez-Canon JM, Penalva MA. J Biol Chem (1995) 270(36): 21199-205.
6. 2-(1,2-epoxy-1,2-dihydrophenyl)acetyl-CoA isomerase (EC 5.3.3.18): 1,2-Epoxyphenylacetyl-CoA (CC(C)(COP([O-])(=O)OP([O-])(=O)OCC1OC(C(O)C1OP([O-])([O-])=O)n1cnc2c(N)ncnc12)C(O)C(=O)NCCC(=O)NCCSC(=O)CC12OC1C=CC=C2) => 2-oxepin-2(3H)-ylideneacetyl-CoA (CC(C)(COP([O-])(=O)OP([O-])(=O)OCC1OC(C(O)C1OP([O-])([O-])=O)n1cnc2c(N)ncnc12)C(O)C(=O)NCCC(=O)NCCSC(=O)\C=C1/CC=CC=CO1); reference: Teufel R, Mascaraque V, Ismail W, Voss M, Perera J, Eisenreich W, Haehnel W, Fuchs G. Proc Natl Acad Sci U S A (2010) 107(32): 14390-5.
7. maleylacetoacetate isomerase (EC 5.2.1.2): 4-Maleylacetoacetate ([O-]C(=O)CC(=O)CC(=O)\C=C/C([O-])=O) => Fumarylacetoacetate ([O-]C(=O)CC(=O)CC(=O)\C=C\C([O-])=O); rule bt0290: 4-Maleylacetoacetate derivative to Fumarylacetoacetate derivative; reference: Hagedorn SR, Chapman PJ. J Bacteriol (1985) 163(2): 803-5.
8. oxepin-CoA hydrolase (EC 3.7.1.16): 2-oxepin-2(3H)-ylideneacetyl-CoA (CC(C)(COP([O-])(=O)OP([O-])(=O)OCC1OC(C(O)C1OP([O-])([O-])=O)n1cnc2c(N)ncnc12)C(O)C(=O)NCCC(=O)NCCSC(=O)\C=C1/CC=CC=CO1) + 2H2O + NADP+ => 3-Oxo-5,6-dehydrosuberyl-CoA (CC(C)(COP([O-])(=O)OP([O-])(=O)OCC1OC(C(O)C1OP([O-])([O-])=O)n1cnc2c(N)ncnc12)C(O)C(=O)NCCC(=O)NCCSC(=O)CC(=O)CC=CCC([O-])=O) + NADPH + H+; rule bt0158: Enol ether to Keto + Alcohol; reference: Teufel R, Mascaraque V, Ismail W, Voss M, Perera J, Eisenreich W, Haehnel W, Fuchs G. Proc Natl Acad Sci U S A (2010) 107(32): 14390-5.
9. fumarylacetoacetase (EC 3.7.1.2): Fumarylacetoacetate ([O-]C(=O)CC(=O)CC(=O)\C=C\C([O-])=O) + H2O => Acetoacetate (CC(=O)CC([O-])=O) + Fumarate ([O-]C(=O)\C=C\C([O-])=O) + H+; rule bt0088: 4,6-Dioxo-2-ene carboxylate to Oxo hydrolytic cleavage; reference: Crawford RL. Can J Microbiol (1976) 22(2): 276-80.
10. acetyl-CoA C-acyltransferase (EC 2.3.1.16): 3-Oxo-5,6-dehydrosuberyl-CoA (CC(C)(COP([O-])(=O)OP([O-])(=O)OCC1OC(C(O)C1OP([O-])([O-])=O)n1cnc2c(N)ncnc12)C(O)C(=O)NCCC(=O)NCCSC(=O)CC(=O)CC=CCC([O-])=O) + CoASH => Acetyl-CoA (CC(=O)SCCNC(=O)CCNC(=O)C(O)C(C)(C)COP(O)(=O)OP(O)(=O)OCC1OC(C(O)C1OP(O)(O)=O)n1cnc2c(N)ncnc12) + 5-Carboxy-2-pentenoyl-CoA (CC(C)(COP(O)(=O)OP(O)(=O)OCC1OC(C(O)C1OP(O)(O)=O)n1cnc2c(N)ncnc12)C(O)C(=O)NCCC(=O)NCCSC(=O)\C=C\CCC([O-])=O); rule bt0161: 3-Ketoacetyl-CoA derivative to CoA thioester + Acetyl-CoA; reference: Teufel R, Mascaraque V, Ismail W, Voss M, Perera J, Eisenreich W, Haehnel W, Fuchs G. Proc Natl Acad Sci U S A (2010) 107(32): 14390-5.
Shares reactions with the pathways: Styrene; Tyrosine.

Text map:
                                 from the
                           Z-Phenylacetaldoxime,
                           Styrene and Atropine
       Phenylacetate <---------  Pathways  ---------> Phenylacetate
    Exophiala jeanselmei                            Pseudomonas putida
      and many others                                and many others
             |                                              |
             | phenylacetate                                | phenylacetate--CoA
             | hydroxylase                                  | ligase
             |                                              |
             v                                              v
  2-Hydroxyphenylacetate                             Phenylacetyl-CoA
             |                                              |
             | 2-hydroxyphenyl-                             | phenylacetyl-CoA
             | acetate hydroxylase                          | monooxygenase
             |                                              |
             v                                              v
       Homogentisate                            1,2-Epoxyphenylacetyl-CoA
             |                                              |
             |                                              | 1,2-epoxyphenylacetyl-CoA
             v                                              | isomerase
           to the                                           |
          Tyrosine                                          v
          Pathway                              2-[(2E)-2,3-dihydrooxepin-
                                                  2-ylidene]acetyl-CoA
                                                            |
                                                            | 2-oxepin-2(3H)-ylidene-
                                                            | acetyl-CoA hydrolase
                                                            v
                                              3-oxo-5,6-dehydrosuberyl-CoA
                                                            |
                                                            |
                                                            | 3-oxo-5,6-dehydrosuberyl-CoA
                                                            | thiolase
                                                            |
                                                            v
                                                5-Carboxy-2-pentenoyl-CoA
                                                            |
                                                            |
                                                            |
                                                            v
                                                          to the
                                                       Cyclohexane
                                                         Pathway